Arl13b (MGI:MGI:1915396)
GO-CAM causal activity model. Organism: Mus musculus.

Annotated activities:
- Arl13b acts causally upstream of or within heart looping (occurs in heart) [mutant phenotype: PMID 22554696]
- Arl13b acts causally upstream of or within left/right axis specification (occurs in heart) [mutant phenotype: PMID 22554696]
- Arl13b acts causally upstream of or within dorsal/ventral pattern formation (occurs in future spinal cord) [mutant phenotype: PMID 15755804]
- Arl13b acts causally upstream of or within determination of left/right symmetry [mutant phenotype: PMID 15755804]
- Arl13b acts causally upstream of or within left/right axis specification (occurs in stomach) [mutant phenotype: PMID 22554696]
- Arl13b acts causally upstream of or within left/right axis specification (occurs in lung) [mutant phenotype: PMID 22554696]
Other statements:
- Arl13b (located in ciliary membrane) [direct assay: PMID 27727273]
- Arl13b (located in cilium (part of fibroblast)) [direct assay: PMID 24336288]
- Arl13b (located in cilium (part of floor plate)) [direct assay: PMID 23351563]
- Arl13b (located in cilium (part of neural tube)) [direct assay: PMID 20159594]
- Arl13b (located in cilium (part of neural tube)) [direct assay: PMID 22689656]
- Arl13b (located in cilium (part of spinal cord)) [direct assay: PMID 22179047]
- Arl13b (located in cilium) [sequence orthology: PMID 24421332]
- Arl13b (located in motile cilium (part of oviduct)) [direct assay: PMID 24336288]